Chenodiol (USAN)
KEGG drug D00163
Also called: Chenodeoxycholic acid (JP18/INN); Chenix (TN)

## Properties
* Formula: C24H40O4
* Exact mass: 392.2927
* Mol weight: 392.57

## Efficacy
* Anticholelithogenic

## Diseases
* Radiolucent stones in well-opacifying gallbladders

## Targets
* NR1H4 (FXR)

## Pathways of the targets
* Bile secretion (hsa04976)

## Class
* Gastrointestinal agent
* DG01956  Bile acid preparation

## Classification
* Anatomical Therapeutic Chemical (ATC) classification > A ALIMENTARY TRACT AND METABOLISM > A05 BILE AND LIVER THERAPY > A05A BILE THERAPY > A05AA Bile acids and derivatives > A05AA01 Chenodeoxycholic acid
* USP drug classification > Gastrointestinal Agents > Gastrointestinal Agents, Other > Chenodeoxycholate
* Therapeutic category of drugs in Japan > 2  Agents affecting individual organs > 23  Digestive organ agents > 236  Cholagogues > 2362  Bile acids
* Therapeutic category of drugs in Japan > 3  Agents affecting metabolism > 39  Other agents affecting metabolism > 399  Miscellaneous > 3999  Others
* Drug groups > Gastrointestinal agent > DG01956  Bile acid preparation
* Target-based classification of drugs > Nuclear receptors > Thyroid hormone like receptors > Liver X receptor like receptor > NR1H4 (FXR)
* Drugs listed in the Japanese Pharmacopoeia > Chemicals
* New drug approvals in Europe [br08329.html] > European public assessment reports (EPAR) authorised medicine

## Comment
* Bile acid
* Same as: C02528
* Therapeutic category: 2362 3999
* ATC code: A05AA01
* Product: D00163<JP/US>

## Cross-references
* CAS: 474-25-9
* PubChem: 7847231
* PDB-CCD: JN3[PDBj]
* LigandBox: D00163
* NIKKAJI: J2.053B
